Compound: 1-Naphthylamine
KEGG compound C14790

[Properties]
* Formula: C10H9N
* Exact mass: 143.0735
* Mol weight: 143.18

[Reactions]
* N-Hydroxy-1-aminonaphthalene <=> 1-Naphthylamine (R07030)

[Pathways]
* Metabolism of xenobiotics by cytochrome P450 (map00980)

[Cross-references]
* CAS: 134-32-7
* PubChem: 17395788
* ChEBI: 50450
* PDB-CCD: 5I2[PDBj]
* J-GLOBAL: J2.528C
